Dual mechanisms of kidney clearance
A Comprehensive Framework for Kidney Function Assessment: Summary of the National Institute of Diabetes and Digestive and Kidney Diseases Reimagining Kidney Function Assessment Workshop. Petter Bjornstad, et al. Kidney Int Rep. 2025 Sep;10(9). PMC12446987, F2

The dual mechanisms of kidney clearance. The kidneys clear endogenous solutes and medications via two main mechanisms: glomerular filtration, which removes freely circulating solutes that can cross the glomerular basement membrane, and tubular secretion, which actively transports solutes and drugs into the urine. Only about 20% of renal plasma flow is filtered, necessitating a high plasma delivery—roughly 20% of the cardiac output—to achieve effective clearance. The remaining 80% of renal plasma flow reaches the proximal tubules, where specialized transporters efficiently eliminate protein-bound and other solutes poorly filtered at the glomerulus. This robust secretion pathway is essential for excreting toxic substances and is the primary route for eliminating many commonly prescribed drugs (e.g., antibiotics, diuretics, antiviral agents, and chemotherapies)

Automatic matches of the figure's words to Homo sapiens gene names (unchecked): ATP8A2, KCNK3, SLC22A6, SLC47A1, ABCC2, KLHL1, SYCE1L, SLC22A11, SLC22A9
